Target: GLRA1
Organism: Homo sapiens
Identifier: P23415
Protein name: Glycine receptor subunit alpha-1

Regulation collected from pathway and interaction resources:
MAPK1 (Mitogen-activated protein kinase 1) acts on GLRA1 [PhosphoSite; PMID 31433808, 32579955]
PRKCA (Protein kinase C alpha type) inhibits GLRA1 [CA1, Cui2007, NetworKIN, Wang; PMID 8294452, 17570479]
PRKACA (cAMP-dependent protein kinase catalytic subunit alpha) activates GLRA1 [CA1, Cui2007, Wang; PMID 8294452]
SRC (Proto-oncogene tyrosine-protein kinase Src) activates GLRA1 [CA1, Cui2007, Wang; PMID 11882681]
Signalling regulators without a cited paper, each acts on GLRA1: MAPK3 [PhosphoSite]
REST (RE1-silencing transcription factor) induces transcription of GLRA1 [DoRothEA-A, ENCODE-proximal, ExTRI, HOCOMOCO, JASPAR, NTNU.Curated, PAZAR, TFactS, TRRUST, DoRothEA confidence A; PMID 12944912, 8790425]
AR (Androgen receptor) regulates transcription of GLRA1 [HTRIdb; PMID 20610535]
Phosphorylation at Ser408 by MAPK3 [PhosphoSite]; MAPK1 [PhosphoSite]
Binding partners, no direction known: GLRA1 [DIP, HINT; PMID 20023641, 23994010, 37821459]; GPHN [CA1, Cui2007, Wang; PMID 14976213]

Intercellular roles and location: cell surface, extracellular, intracellular, ion channel, plasma membrane, receptor, transmembrane, transporter